Pathway: gluconeogenesis
Organism: Paracoccidioides lutzii (strain ATCC MYA-826 / Pb01) (Paracoccidioides brasiliensis)

Class: Carbohydrate biosynthesis

Member: Triosephosphate isomerase, gene TPI1, UniProt Q96VN5, EC 5.3.1.1
  D-glyceraldehyde 3-phosphate = dihydroxyacetone phosphate [RHEA:18585]
